SO3393 regulon
Shewanella sp ANA-3, RegPrecise 3

Biological process: Drug resistance
Regulator family: TetR
Regulator locus tag: Shewana3_1158
Regulog: SO3393 - Shewanellaceae
Regulator type: Transcription factor
Regulation mode: repressor
Size: 2 genes in 2 operons
Method: comparative genomics reconstruction; positions are relative to the first gene's start codon

Regulated operons:
- SO3392. Sites: TTTTGAACAAACATTCAAAA at -85 (score 5.5); TCTTGAATGATCGTTCAAAT at -61 (score 5.5); TCTTGAATGCACATTCAAGA at -34 (score 7.2). Genes: SO3392 (Shewana3_1159): NADH-dependent flavin oxidoreductase, Oye family.
- SO3393. Sites: TCTTGAATGTGCATTCAAGA at -114 (score 7.2); ATTTGAACGATCATTCAAGA at -87 (score 5.5); TTTTGAATGTTTGTTCAAAA at -63 (score 5.5). Genes: SO3393 (Shewana3_1158): Transcriptional regulator, TetR family.
